Pathway: gluconeogenesis
Organism: Scylla paramamosain (Mud crab)

Class: Carbohydrate biosynthesis

Member: Triosephosphate isomerase, UniProt A0A1L5YRA2, EC 5.3.1.1, 4.2.3.3
  D-glyceraldehyde 3-phosphate = dihydroxyacetone phosphate [RHEA:18585]
  dihydroxyacetone phosphate = methylglyoxal + phosphate [RHEA:17937]
  Location: Cytoplasm
  Function: Triosephosphate isomerase is an extremely efficient metabolic enzyme that catalyzes the interconversion between dihydroxyacetone phosphate (DHAP) and D-glyceraldehyde-3-phosphate (G3P) in glycolysis and gluconeogenesis.
  Function: It is also responsible for the non-negligible production of methylglyoxal a reactive cytotoxic side-product that modifies and can alter proteins, DNA and lipids.
  Evidence for the pathway: by sequence model
